Reaction: Reduced-Ferroproteins [side 1] = Reduced-Ferroproteins [side 2]
Mass and charge balanced. Transport between compartments.

The same reaction in each source database:
- ModelSEED: Reduced-Ferroproteins [inside] = Reduced-Ferroproteins [outside]

Names: TR_met1096_c_m

Source identifiers: ModelSEED rxn33422
MetaNetX MNXR180312
